Tubulins
Organism: Saccharomyces cerevisiae S288C
Source: CYC2008 curated catalogue

Subunits:
1. TUB1
2. TUB2

Method: Two-hybrid
References: PMID 15321725